rbsRKDACB
Bacillus subtilis 168, DBTBS 4.1

Genes; Synonyms; Direction; Genome position; function, COG ID and conserved groups, where given
rbsR; +; 3701411..3702391; COG1609K
rbsK; +; 3702393..3703274; COG0524G; rbsK-BAC
rbsD; +; 3703271..3703666; COG1869G
rbsA; +; 3703682..3705163; COG1129G; rbsA-BAC
rbsC; +; 3705165..3706133; COG1172G
rbsB; +; 3706145..3707062; COG1879G; rbsB-BAC
Operon evidence: Genome analysis
Reference: Woodson K & Devine KM (1994)
Comments:
Binding factor
Regulation; Location; Absolute position; Binding seq.(cis-element); Experimental evidence
AbrB; Positive; -133:-67; 3701237..3701313; GAAATCTTCATCCATATTTGTGAAGACTTTGTCAAAAAAAGAGTGAAAACCTTAAATTTTTCAATTATATATACAAT
Strauch MA, et al. (1995): DB FT
AbrB; Positive; -4:+29; 3701375..3701407; CTATGTAAACGGTTACATAAACAAGGAGGAGCT
Strauch MA, et al. (1995): DB FT
CcpA; Negative; -11:+23; 3701368..3701401; AATCTATCTATGTAAACGGTTACATAAACAAGGA
Woodson K, et al. (1994): PE
SigA; Promoter; -49:+18; 3701330..3701396; TTTGATATTTTTATTGCTAACTTCGGATTGTTCATGATAATCTATCTATGTAAACGGTTACATAAAC
O'Reilly M, et al. (1994): PE
